Reaction catalysed:
- (S)-2-hydroxypropyl-coenzyme M + NAD(+) = 2-oxopropyl-coenzyme M + NADH + H(+)
Rhea reactions: (S)-2-hydroxypropyl-coenzyme M + NAD(+) = 2-oxopropyl-coenzyme M + NADH + H(+) (RHEA:21052)
Pathways recorded on its proteins:
- Alkene metabolism; propylene degradation (1)

Swiss-Prot proteins (2 in 1 organisms):
- Xanthobacter versatilis: xecE1 (Q56841), xecE3 (A7IQH5)

This is EC 1.1.1.269, 2-(S)-hydroxypropyl-CoM dehydrogenase.
Other names: 2-(2-(S)-hydroxypropylthio)ethanesulfonate dehydrogenase
Class: Oxidoreductases (EC 1.-.-.-) > Acting on the CH-OH group of donors (EC 1.1.-.-) > With NAD(+) or NADP(+) as acceptor (EC 1.1.1.-)
Comments:
- Highly specific for (S)-2-hydroxyalkyl thioethers of CoM, in contrast to EC 1.1.1.268, which is highly specific for the (R)-enantiomer.
- Forms component IV of a four-component enzyme system (comprising EC 4.4.1.23 (component I), EC 1.8.1.5 (component II), EC 1.1.1.268 (component III) and EC 1.1.1.269 (component IV)) that is involved in epoxyalkane carboxylation in Xanthobacter sp. strain Py2.
